L-tryptophan biosynthesis in Geobacter sulfurreducens (strain ATCC 51573 / DSM 12127 / PCA)

Class: Amino-acid biosynthesis

Sub-pathway: L-tryptophan from chorismate
Step 2 of 5: Anthranilate phosphoribosyltransferase, gene trpD (GSU2381), UniProt Q74AH4, EC 2.4.2.18
  N-(5-phospho-beta-D-ribosyl)anthranilate + diphosphate = 5-phospho-alpha-D-ribose 1-diphosphate + anthranilate [RHEA:11768]
  Cofactors: Mg(2+)
  Evidence for the pathway: by sequence model
Step 3 of 5: N-(5'-phosphoribosyl)anthranilate isomerase, gene trpF (GSU2378), UniProt Q74AH7, EC 5.3.1.24
  N-(5-phospho-beta-D-ribosyl)anthranilate = 1-(2-carboxyphenylamino)-1-deoxy-D-ribulose 5-phosphate [RHEA:21540]
  Evidence for the pathway: by sequence model
Step 5 of 5: Tryptophan synthase alpha chain, gene trpA (GSU2371), UniProt Q74AI3, EC 4.2.1.20
  (1S,2R)-1-C-(indol-3-yl)glycerol 3-phosphate + L-serine = D-glyceraldehyde 3-phosphate + L-tryptophan + H2O [RHEA:10532]
  Evidence for the pathway: by sequence model
